Enzyme: valine---3-methyl-2-oxovalerate transaminase
EC 2.6.1.32
Class: Transferases > Transferring nitrogenous groups > Transaminases
Systematic name: L-valine:(S)-3-methyl-2-oxopentanoate aminotransferase
Also called: valine---isoleucine transaminase; valine-3-methyl-2-oxovalerate aminotransferase; alanine-valine transaminase; valine-2-keto-methylvalerate aminotransferase; valine-isoleucine aminotransferase

Reaction:
- L-valine + (S)-3-methyl-2-oxopentanoate = 3-methyl-2-oxobutanoate + L-isoleucine

Reactions in KEGG:
- L-Valine + (S)-3-Methyl-2-oxopentanoic acid <=> 3-Methyl-2-oxobutanoic acid + L-Isoleucine (R02200)

Substrates:
- L-valine; (S)-3-methyl-2-oxopentanoate

Products:
- 3-methyl-2-oxobutanoate; L-isoleucine

History:
- EC 2.6.1.32 created 1972, modified 1976

References:
- Kagan ZS et al. [Some properties of valine-isoleucine- and valine-glutamate-aminotransferases of pea sprouts.]. Dokl Akad Nauk SSSR 179:1236-1239 (1968)
